Pathway figure: PGAM5 activating NFKB signaling pathway to promote polarization of M1 macrophages
Paper: PGAM5 Modulates Macrophage Polarization, Aggravating Inflammation in COPD via the NF-κB Pathway. Yu Zheng, et al. Int J Chron Obstruct Pulmon Dis. 2025;20(NA). PMC11897911, F6
Candidate Homo sapiens genes, from OCR of the figure and alias matching: PGAM5, MTOR, TNF

Caption: Schematic representation of PGAM5 activating NF-κB signaling pathway to promote polarization of M1 macrophages. PGAM5 can enhance the phosphorylation of ASK1, and phosphorylated ASK1 can activate the downstream p38 and JNK pathways, leading to the activation of mTOR. Activated mTOR can promote the phosphorylation of IKK, which in turn phosphorylates IκB and dissociates it from NF-κB, resulting in the activation and translocation of NF-κB into the nucleus, initiating related gene transcription, leading to the polarization of M1 macrophages and the secretion of pro-inflammatory factors such as IL-1β and TNF-α
